Mannose metabolism in Trypanosoma brucei
The de novo and salvage pathways of GDP-mannose biosynthesis are both sufficient for the growth of bloodstream-form Trypanosoma brucei. Sabine Kuettel, et al. Mol Microbiol. 2012 Apr;84(2):340-351. PMC3412276, F1

Mannose metabolism in Trypanosoma brucei. The parasite is able to take up Glc and Man from the environment and transport them into the glycosome. The de novo pathway to GDP-Man involves the conversion of Glc to Glc-6P to Fru-6P to Man-6P to Man-1P to GDP-Man. The salvage pathway involves the conversion Man to Man-6P to Man-1P to GDP-Man. The de novo pathway from Glc to UDP-Galp, via UDP-Glc, is also shown. The figure also shows the fate of GDP-Man as the direct donor for the synthesis of Man5GlcNAc2-PP-Dol and as the indirect donor (via Dol-P-Man) to Man9GlcNAc2-PP-Dol Man. These molecules are used in the endoplasmic reticulum (ER) of the parasite as donors for the oligosaccharyltransferases of protein N-glycosylation. GDP-Man is also used as the indirect donor (via Dol-P-Man) for the synthesis of the ethanolamine-P-Man3GlcN-PI GPI anchor precursor. The enzyme abbreviations are: HK, Hexokinase; GPI, Glc-6P isomerase; PMI, Phosphomannose isomerase; PMM, Phosphomannomutase; MPGT, GDP-Man pyrophosphorylase; UGP, UDP-Glc pyrophosphorylase; GalE, UDP-Glc 4′-epimerase.

Text mining of the figure suggests these Homo sapiens genes: GALE, GLC1P, GPI
